BioModels BIOMD0000000959: Kok2020 - IFNalpha-induced signaling in Huh7.5 cells

Organism: Homo sapiens
Publication: PMID 32696599
Annotated as: GO:0060338

The proposed ODE model describes dynamics of IFNalpha-induced signaling in Huh7.5 cells for a time scale up to 32 hours after stimulation with IFNalpha. The model consists of an IFN receptor model, formation/degradation and cytoplasmic/nuclear shuttling of STAT1-homodimers, STAT1-STAT2-heterodimers and STAT1-STAT2-IRF9 (ISGF3) complexes. On top, formation of feedback proteins STAT1, STAT2, IRF9, USP18, SOCS1, SOCS3 and IRF2 and corresponding influences on IFNalpha signaling dynamics was incorporated. The model was calibrated by dose response and time course measurements over 32 hours as well as time courses for USP18 inhibition and overexpression experiments. As a special focus, the model is able to describe dose-dependent sensitization and desensitization of IFNalpha signaling in form of double treatment experiments at 0h and 24h.

Compartments: cell (size 1) EFO:0005704

Species
- Rec: initial 1989; UniProt P17181 IFNAR1
- SOCS1: initial 0.8286; UniProt O15524 SOCS1
- IFNa: symbol IFN; initial 50000; UniProt P01562 IFNA1
- aRecIFNa: symbol aRecIFN; initial 0; UniProt P17181 IFNAR1; UniProt P01562 IFNA1; GO:0043235
- USP18: initial 1746; UniProt Q9UMW8 USP18
- STAT1c: initial 486300; UniProt P42224 STAT1; NCIT:C13226
- STAT2c: initial 30390; UniProt P52630 STAT2; NCIT:C13226
- pSTAT1pSTAT2c: initial 0; UniProt P42224 STAT1; UniProt P52630 STAT2; NCIT:C13226
- pSTAT1pSTAT2n: initial 0; UniProt P42224 STAT1; UniProt P52630 STAT2; NCIT:C13361
- STAT1n: initial 48630; UniProt P42224 STAT1; NCIT:C13361
- STAT2n: initial 3039; UniProt P52630 STAT2; NCIT:C13361
- ISGF3c: initial 0; UniProt Q00978 IRF9; UniProt P52630 STAT2; UniProt P42224 STAT1; NCIT:C13226
- ISGF3n: initial 0; UniProt Q00978 IRF9; UniProt P42224 STAT1; UniProt P52630 STAT2; NCIT:C13361
- IRF9n: initial 140; UniProt Q00978 IRF9; NCIT:C13361
- pSTAT1dimc: initial 0; UniProt P42224 STAT1; NCIT:C13226
- pSTAT1dimn: initial 0; UniProt P42224 STAT1; NCIT:C13361
- OccGAS_ISREbs: initial 0
- OccGASbs: initial 0
- IRF9c: initial 1400; UniProt Q00978 IRF9; NCIT:C13226
- SOCS3: initial 1.081; UniProt O14543 SOCS3
- STAT1mRNA: initial 1.012; NCIT:C813; UniProt P42224 STAT1
- STAT2mRNA: initial 0.8458; NCIT:C813; UniProt P52630 STAT2
- IRF9mRNA: initial 0.8606; NCIT:C813; UniProt Q00978 IRF9
- IRF2mRNA: initial 0.9258; NCIT:C813; UniProt P14316 IRF2
- IRF2: initial 1.781; UniProt P14316 IRF2
- USP18mRNA: initial 0.7077; NCIT:C813; UniProt Q9UMW8 USP18
- SOCS1mRNA: initial 0.8286; NCIT:C813; UniProt O15524 SOCS1
- SOCS3mRNA: initial 1.081; NCIT:C813; UniProt O14543 SOCS3
- STAT1_LC_1: initial 460600; UniProt P42224 STAT1; NCIT:C80450
- STAT1_LC_2: initial 460600; UniProt P42224 STAT1; NCIT:C80450
- STAT1_LC_3: initial 460600; UniProt P42224 STAT1; NCIT:C80450
- STAT2_LC_1: initial 2520; UniProt P52630 STAT2; NCIT:C80450
- STAT2_LC_2: initial 2520; UniProt P52630 STAT2; NCIT:C80450
- STAT2_LC_3: initial 2520; UniProt P52630 STAT2; NCIT:C80450
- STAT2_LC_4: initial 2520; UniProt P52630 STAT2; NCIT:C80450
- STAT2_LC_5: initial 2520; UniProt P52630 STAT2; NCIT:C80450
- IRF9_LC_1: initial 249.7; UniProt Q00978 IRF9; NCIT:C80450
- IRF9_LC_2: initial 249.7; UniProt Q00978 IRF9; NCIT:C80450
- USP18_LC_1: initial 1745; UniProt Q9UMW8 USP18; NCIT:C80450
- USP18_LC_2: initial 1745; UniProt Q9UMW8 USP18; NCIT:C80450
- SOCS1_LC_1: initial 0.8286; UniProt O15524 SOCS1; NCIT:C80450

Reactions
1. Receptor production: (nothing) => Rec
   rate = compartment * Constant_flux__irreversible(v)
   with v = 16.98
2. Receptor degradation basal: Rec => (nothing)
   rate = compartment * k1 * Rec
   with k1 = 2.06e-05
   GO:0032801
3. Receptor degradation by SOCS1: Rec => (nothing)
   modifier: SOCS1 (raises the rate)
   rate = compartment * Receptor_degradation_by_SOCS1_1(Rec, SOCS1, degRecBySOCS)
   with degRecBySOCS = 0.01028
   GO:0032801
4. Active receptor complex formation: IFNa + Rec => aRecIFNa
   modifiers: SOCS1 (lowers the rate), USP18 (lowers the rate), SOCS3 (lowers the rate)
   rate = compartment * Active_receptor_complex_formation_1(BindIFN, IFN, Rec, SOCS1, SOCS3, USP18, kinhBySOCS, kinhByUSP18)
   with BindIFN = 0.0593, kinhBySOCS = 889.4, kinhByUSP18 = 0.0001364
   GO:0043235
5. Active receptor complex degradation basal: aRecIFNa => (nothing)
   rate = compartment * k1 * aRecIFN
   with k1 = 19840
6. Active receptor complex degradation by SOCS1: aRecIFNa => (nothing)
   modifier: SOCS1 (raises the rate)
   rate = compartment * Active_receptor_complex_degradation_by_SOCS1_1(SOCS1, aRecIFN, degaRecIFNBySOCS)
   with degaRecIFNBySOCS = 0.8837
7. Active receptor complex degradation by USP18: aRecIFNa => (nothing)
   modifier: USP18 (raises the rate)
   rate = compartment * Active_receptor_complex_degradation_by_USP18_1(USP18, aRecIFN, degByUSP18)
   with degByUSP18 = 0.01644
8. Active receptor complex degradation by USP18 and SOCS1 (synergy): aRecIFNa => (nothing)
   modifiers: SOCS1 (raises the rate), USP18 (raises the rate)
   rate = compartment * Active_receptor_complex_degradation_by_USP18_and_SOCS1__synergy__1(SOCS1, USP18, aRecIFN, degBySOCSandUSP18)
   with degBySOCSandUSP18 = 27.82
9. USP18 degradation: USP18 => (nothing)
   rate = compartment * k1 * USP18
   with k1 = 0.6719
10. Heterodimer complex formation: STAT1c + STAT2c => pSTAT1pSTAT2c
   modifier: aRecIFNa (raises the rate)
   rate = compartment * Heterodimer_complex_formation_1(ComplFormSTAT1STAT2c, STAT1c, STAT2c, aRecIFN)
   with ComplFormSTAT1STAT2c = 0.001112
11. Heterodimer translocation to nucleus: pSTAT1pSTAT2c => pSTAT1pSTAT2n
   rate = compartment * k1 * pSTAT1pSTAT2c
   with k1 = 0.1855
   NCIT:C28506
12. Heterodimer decay: pSTAT1pSTAT2n => STAT1n + STAT2n
   rate = compartment * k1 * pSTAT1pSTAT2n
   with k1 = 1.187
   NCIT:C75947
13. ISGF3 complex formation: pSTAT1pSTAT2c + IRF9c => ISGF3c
   rate = compartment * k1 * pSTAT1pSTAT2c * IRF9c
   with k1 = 0.008975
14. ISGF3 translocation to nucleus: ISGF3c => ISGF3n
   rate = compartment * k1 * ISGF3c
   with k1 = 0.8636
   NCIT:C28506
15. ISGF3 decay: ISGF3n => STAT1n + STAT2n + IRF9n
   rate = compartment * k1 * ISGF3n
   with k1 = 3.407
   NCIT:C75947
16. Homodimer complex formation: 2 STAT1c => pSTAT1dimc
   modifier: aRecIFNa (raises the rate)
   rate = compartment * Homodimer_complex_formation_1(ComplFormSTAT1dimc, STAT1c, aRecIFN)
   with ComplFormSTAT1dimc = 7.12e-06
17. Homodimer translocation to nucleus: pSTAT1dimc => pSTAT1dimn
   rate = compartment * k1 * pSTAT1dimc
   with k1 = 4.296
   NCIT:C28506
18. Homodimer decay: pSTAT1dimn => 2 STAT1n
   rate = compartment * k1 * pSTAT1dimn
   with k1 = 10.53
   NCIT:C75947
19. OccGAS_ISREbs formation by ISGF3: (nothing) => OccGAS_ISREbs
   modifier: ISGF3n (raises the rate)
   rate = compartment * OccGAS_ISREbs_formation_by_ISGF3_1(ISGF3n, genOccGAS_ISREbsByISGF3n)
   with genOccGAS_ISREbsByISGF3n = 0.0003583
   GO:0001046
20. OccGAS_ISREbs formation by heterodimer: (nothing) => OccGAS_ISREbs
   modifier: pSTAT1pSTAT2n (raises the rate)
   rate = compartment * OccGAS_ISREbs_formation_by_heterodimer_0(genOccGAS_ISREbsBySTAT1STAT2n, pSTAT1pSTAT2n)
   with genOccGAS_ISREbsBySTAT1STAT2n = 0.0002972
   GO:0001046
21. OccGAS_ISREbs decay: OccGAS_ISREbs => (nothing)
   rate = compartment * k1 * OccGAS_ISREbs
   with k1 = 0.5519
   NCIT:C75947
22. Occupy GAS binding site: (nothing) => OccGASbs
   modifier: pSTAT1dimn (raises the rate)
   rate = compartment * Occupy_GAS_binding_site_0(genOccGASbsBySTAT1dimn, pSTAT1dimn)
   with genOccGASbsBySTAT1dimn = 1395
   GO:0001047
23. OccGASbs: OccGASbs => (nothing)
   rate = compartment * k1 * OccGASbs
   with k1 = 1395
   GO:0001046
24. STAT1 degradation: STAT1c => (nothing)
   rate = compartment * k1 * STAT1c
   with k1 = 0.4996
25. STAT1 translocation to cytoplasm: STAT1n => STAT1c
   rate = compartment * k1 * STAT1n
   with k1 = 0.9702
26. STAT1 translocation to nucleus: STAT1c => STAT1n
   rate = compartment * k1 * STAT1c
   with k1 = 0.09702
   NCIT:C28506
27. STAT2 degradation: STAT2c => (nothing)
   rate = compartment * k1 * STAT2c
   with k1 = 0.1468
28. STAT2 translocation to cytoplasm: STAT2n => STAT2c
   rate = compartment * k1 * STAT2n
   with k1 = 1.81
29. STAT2 translocation to nucleus: STAT2c => STAT2n
   rate = compartment * k1 * STAT2c
   with k1 = 0.181
   NCIT:C28506
30. IRF9 translocation to cytoplasm: IRF9n => IRF9c
   rate = compartment * k1 * IRF9n
   with k1 = 2981
31. IRF9 translocation to nucleus: IRF9c => IRF9n
   rate = compartment * k1 * IRF9c
   with k1 = 298.1
   NCIT:C28506
32. IRF9 degradation: IRF9c => (nothing)
   rate = compartment * k1 * IRF9c
   with k1 = 0.2028
33. SOCS1 degradation: SOCS1 => (nothing)
   rate = compartment * k1 * SOCS1
   with k1 = 0.9029
34. SOCS3 synthesis: (nothing) => SOCS3
   modifier: SOCS3mRNA (raises the rate)
   rate = compartment * SOCS3_synthesis_1(SOCS3mRNA, synthSOCS3)
   with synthSOCS3 = 1958
   NCIT:C18103
35. SOCS3 degradation: SOCS3 => (nothing)
   rate = compartment * k1 * SOCS3
   with k1 = 1958
36. STAT1 mRNA basal production: (nothing) => STAT1mRNA
   rate = compartment * Constant_flux__irreversible(v)
   with v = 0.2395
37. STAT1mRNA production by ISRE: (nothing) => STAT1mRNA
   modifier: OccGAS_ISREbs (raises the rate)
   rate = compartment * STAT1mRNA_production_by_ISRE_1(OccGAS_ISREbs, kmSTAT1, synthSTAT1mRNA)
   with kmSTAT1 = 0.9761, synthSTAT1mRNA = 4.375
38. STAT1mRNA decay: STAT1mRNA => (nothing)
   rate = compartment * k1 * STAT1mRNA
   with k1 = 0.2367
   NCIT:C75947
39. STAT2mRNA basal production: (nothing) => STAT2mRNA
   rate = compartment * Constant_flux__irreversible(v)
   with v = 0.2069
40. STAT2mRNA production by ISRE: (nothing) => STAT2mRNA
   modifier: OccGAS_ISREbs (raises the rate)
   rate = compartment * STAT2mRNA_production_by_ISRE_1(OccGAS_ISREbs, synthSTAT2mRNA)
   with synthSTAT2mRNA = 1.561
41. STAT2mRNA decay: STAT2mRNA => (nothing)
   rate = compartment * k1 * STAT2mRNA
   with k1 = 0.2446
   NCIT:C75947
42. IRF9mRNA basal production: (nothing) => IRF9mRNA
   rate = compartment * Constant_flux__irreversible(v)
   with v = 0.3605
43. IRF9mRNA production by ISRE: (nothing) => IRF9mRNA
   modifier: OccGAS_ISREbs (raises the rate)
   rate = compartment * IRF9mRNA_production_by_ISRE_1(OccGAS_ISREbs, kmIRF9, synthIRF9mRNA)
   with kmIRF9 = 0.121, synthIRF9mRNA = 18.62
44. IRF9mRNA decay: IRF9mRNA => (nothing)
   rate = compartment * k1 * IRF9mRNA
   with k1 = 0.4189
   NCIT:C75947
45. IRF2mRNA basal production: (nothing) => IRF2mRNA
   rate = compartment * Constant_flux__irreversible(v)
   with v = 0.9833
46. IRF2mRNA production by ISRE: (nothing) => IRF2mRNA
   modifier: OccGAS_ISREbs (raises the rate)
   rate = compartment * IRF2mRNA_production_by_ISRE_1(OccGAS_ISREbs, synthIRF2mRNA)
   with synthIRF2mRNA = 0.6775
47. IRF2 translation and mRNA decay: IRF2mRNA => IRF2
   rate = compartment * k1 * IRF2mRNA
   with k1 = 1.062
   NCIT:C75947
48. USP18mRNA basal production: (nothing) => USP18mRNA
   rate = compartment * Constant_flux__irreversible(v)
   with v = 0.06442
49. USP18mRNA production by ISRE: (nothing) => USP18mRNA
   modifier: OccGAS_ISREbs (raises the rate)
   rate = compartment * USP18mRNA_production_by_ISRE_1(OccGAS_ISREbs, synthUSP18mRNA)
   with synthUSP18mRNA = 2.784
50. USP18mRNA decay: USP18mRNA => (nothing)
   rate = compartment * k1 * USP18mRNA
   with k1 = 0.09103
   NCIT:C75947
51. SOCS1mRNA basal production: (nothing) => SOCS1mRNA
   rate = compartment * Constant_flux__irreversible(v)
   with v = 1.301
52. SOCS1mRNA production by ISRE: (nothing) => SOCS1mRNA
   modifier: OccGAS_ISREbs (raises the rate)
   rate = compartment * SOCS1mRNA_production_by_ISRE_1(OccGAS_ISREbs, synthSOCS1mRNA)
   with synthSOCS1mRNA = 8.848
53. SOCS1mRNA decay: SOCS1mRNA => (nothing)
   modifier: IRF2 (raises the rate)
   rate = compartment * SOCS1mRNA_decay_1(IRF2, SOCS1mRNA, hlSOCS1mRNA)
   with hlSOCS1mRNA = 0.5644
   NCIT:C75947
54. SOCS3mRNA basal production: (nothing) => SOCS3mRNA
   rate = compartment * Constant_flux__irreversible(v)
   with v = 1.257
55. SOCS3mRNA production by ISRE: (nothing) => SOCS3mRNA
   modifier: OccGASbs (raises the rate)
   rate = compartment * SOCS3mRNA_production_by_ISRE_1(OccGASbs, synthSOCS3mRNA)
   with synthSOCS3mRNA = 0.01205
56. SOCS3mRNA decay: SOCS3mRNA => (nothing)
   rate = compartment * k1 * SOCS3mRNA
   with k1 = 1.163
   NCIT:C75947
57. IRF2 degradation: IRF2 => (nothing)
   rate = compartment * k1 * IRF2
   with k1 = 0.552
58. Linear chain for time delay in STAT1 translation: (nothing) => STAT1_LC_1
   modifier: STAT1mRNA (raises the rate)
   rate = compartment * Linear_chain_for_time_delay_in_STAT1_translation_1(STAT1mRNA, kmsynthSTAT1, synthSTAT1)
   with kmsynthSTAT1 = 5.373, synthSTAT1 = 1.533e+06
59. STAT1 chain step 1: STAT1_LC_1 => STAT1_LC_2
   rate = compartment * k1 * STAT1_LC_1
   with k1 = 0.5275
60. STAT1 chain step 2: STAT1_LC_2 => STAT1_LC_3
   rate = compartment * k1 * STAT1_LC_2
   with k1 = 0.5275
61. STAT1 chain step3: STAT1_LC_3 => STAT1c
   rate = compartment * k1 * STAT1_LC_3
   with k1 = 0.5275
62. Linear chain for time delay in STAT2 translation: (nothing) => STAT2_LC_1
   modifier: STAT2mRNA (raises the rate)
   rate = compartment * Linear_chain_for_time_delay_in_STAT2_translation_1(STAT2mRNA, synthSTAT2)
   with synthSTAT2 = 5274
63. STAT2 chain step 1: STAT2_LC_1 => STAT2_LC_2
   rate = compartment * k1 * STAT2_LC_1
   with k1 = 1.77
64. STAT2 chain step 2: STAT2_LC_2 => STAT2_LC_3
   rate = compartment * k1 * STAT2_LC_2
   with k1 = 1.77
65. STAT2 chain step 3: STAT2_LC_3 => STAT2_LC_4
   rate = compartment * k1 * STAT2_LC_3
   with k1 = 1.77
66. STAT2 chain step 4: STAT2_LC_4 => STAT2_LC_5
   rate = compartment * k1 * STAT2_LC_4
   with k1 = 1.77
67. STAT2 chain step 5: STAT2_LC_5 => STAT2c
   rate = compartment * k1 * STAT2_LC_5
   with k1 = 1.77
68. Linear chain for time delay in IRF9 translation: (nothing) => IRF9_LC_1
   modifier: IRF9mRNA (raises the rate)
   rate = compartment * Linear_chain_for_time_delay_in_IRF9_translation_1(IRF9mRNA, synthIRF9)
   with synthIRF9 = 329.9
69. IRF9 chain step 1: IRF9_LC_1 => IRF9_LC_2
   rate = compartment * k1 * IRF9_LC_1
   with k1 = 1.137
70. IRF9 chain step 2: IRF9_LC_2 => IRF9c
   rate = compartment * k1 * IRF9_LC_2
   with k1 = 1.137
71. Linear chain for time delay in USP18 translation: (nothing) => USP18_LC_1
   modifier: USP18mRNA (raises the rate)
   rate = compartment * Linear_chain_for_time_delay_in_USP18_translation_1(USP18mRNA, synthUSP18)
   with synthUSP18 = 1658
72. USP18 chain step 1: USP18_LC_1 => USP18_LC_2
   rate = compartment * k1 * USP18_LC_1
   with k1 = 0.6722
73. USP18 chain step 2: USP18_LC_2 => USP18
   rate = compartment * k1 * USP18_LC_2
   with k1 = 0.6722
74. Linear chain for time delay in SOCS1 translation: (nothing) => SOCS1_LC_1
   modifier: SOCS1mRNA (raises the rate)
   rate = compartment * Linear_chain_for_time_delay_in_SOCS1_translation_1(SOCS1mRNA, synthSOCS1)
   with synthSOCS1 = 0.9029
75. SOCS1 chain step 1: SOCS1_LC_1 => SOCS1
   rate = compartment * k1 * SOCS1_LC_1
   with k1 = 0.9029

Rules and equations
- IRF2_mRNA_log10 = log10(IRF2mRNA)
- IRF9_mRNA_log10 = log10(IRF9mRNA)
- STAT1mRNA_log10 = log10(STAT1mRNA)
- STAT2mRNA_log10 = log10(STAT2mRNA)
- USP18mRNA_log10 = log10(USP18mRNA)
- SOCS1mRNA_log10 = log10(SOCS1mRNA)
- SOCS3mRNA_log10 = log10(SOCS3mRNA)

Functions
- Constant_flux__irreversible(v) = v
- Occupy_GAS_binding_site_0(genOccGASbsBySTAT1dimn, pSTAT1dimn) = genOccGASbsBySTAT1dimn * pSTAT1dimn
- OccGAS_ISREbs_formation_by_heterodimer_0(genOccGAS_ISREbsBySTAT1STAT2n, pSTAT1pSTAT2n) = genOccGAS_ISREbsBySTAT1STAT2n * pSTAT1pSTAT2n
- Receptor_degradation_by_SOCS1_1(Rec, SOCS1, degRecBySOCS) = degRecBySOCS * Rec * SOCS1
- Active_receptor_complex_formation_1(BindIFN, IFN, Rec, SOCS1, SOCS3, USP18, kinhBySOCS, kinhByUSP18) = BindIFN * IFN * Rec / (1 + kinhBySOCS * SOCS1) / (1 + kinhByUSP18 * USP18) / SOCS3
- Active_receptor_complex_degradation_by_SOCS1_1(SOCS1, aRecIFN, degaRecIFNBySOCS) = aRecIFN * degaRecIFNBySOCS * SOCS1
- Active_receptor_complex_degradation_by_USP18_1(USP18, aRecIFN, degByUSP18) = aRecIFN * degByUSP18 * USP18
- Active_receptor_complex_degradation_by_USP18_and_SOCS1__synergy__1(SOCS1, USP18, aRecIFN, degBySOCSandUSP18) = aRecIFN * degBySOCSandUSP18 * SOCS1 * USP18
- Heterodimer_complex_formation_1(ComplFormSTAT1STAT2c, STAT1c, STAT2c, aRecIFN) = ComplFormSTAT1STAT2c * aRecIFN * STAT1c * STAT2c
- Homodimer_complex_formation_1(ComplFormSTAT1dimc, STAT1c, aRecIFN) = ComplFormSTAT1dimc * aRecIFN * STAT1c * STAT1c
- OccGAS_ISREbs_formation_by_ISGF3_1(ISGF3n, genOccGAS_ISREbsByISGF3n) = genOccGAS_ISREbsByISGF3n * ISGF3n
- SOCS3_synthesis_1(SOCS3mRNA, synthSOCS3) = synthSOCS3 * SOCS3mRNA
- STAT1mRNA_production_by_ISRE_1(OccGAS_ISREbs, kmSTAT1, synthSTAT1mRNA) = synthSTAT1mRNA * OccGAS_ISREbs / (kmSTAT1 + OccGAS_ISREbs)
- STAT2mRNA_production_by_ISRE_1(OccGAS_ISREbs, synthSTAT2mRNA) = synthSTAT2mRNA * OccGAS_ISREbs
- IRF9mRNA_production_by_ISRE_1(OccGAS_ISREbs, kmIRF9, synthIRF9mRNA) = synthIRF9mRNA * OccGAS_ISREbs / (kmIRF9 + OccGAS_ISREbs)
- IRF2mRNA_production_by_ISRE_1(OccGAS_ISREbs, synthIRF2mRNA) = synthIRF2mRNA * OccGAS_ISREbs
- USP18mRNA_production_by_ISRE_1(OccGAS_ISREbs, synthUSP18mRNA) = synthUSP18mRNA * OccGAS_ISREbs
- SOCS1mRNA_production_by_ISRE_1(OccGAS_ISREbs, synthSOCS1mRNA) = synthSOCS1mRNA * OccGAS_ISREbs
- SOCS1mRNA_decay_1(IRF2, SOCS1mRNA, hlSOCS1mRNA) = hlSOCS1mRNA * SOCS1mRNA * (1 + IRF2)
- SOCS3mRNA_production_by_ISRE_1(OccGASbs, synthSOCS3mRNA) = synthSOCS3mRNA * OccGASbs
- Linear_chain_for_time_delay_in_STAT1_translation_1(STAT1mRNA, kmsynthSTAT1, synthSTAT1) = synthSTAT1 * STAT1mRNA / (kmsynthSTAT1 + STAT1mRNA)
- Linear_chain_for_time_delay_in_STAT2_translation_1(STAT2mRNA, synthSTAT2) = synthSTAT2 * STAT2mRNA
- Linear_chain_for_time_delay_in_IRF9_translation_1(IRF9mRNA, synthIRF9) = synthIRF9 * IRF9mRNA
- Linear_chain_for_time_delay_in_USP18_translation_1(USP18mRNA, synthUSP18) = synthUSP18 * USP18mRNA
- Linear_chain_for_time_delay_in_SOCS1_translation_1(SOCS1mRNA, synthSOCS1) = synthSOCS1 * SOCS1mRNA